MNXR186526: cis,cis-delta9,27-3-oxo-C46:2-[acyl-carrier protein] synthase

Reaction: a cis,cis-delta7,25-C44:2-[acp] (MNXM11057) + Malonyl-acyl-carrierprotein- (MNXM731940) = a cis,cis-delta9,27-3-oxo-C46:2-[acp] (MNXM11062) + CO2 (MNXM13) + ACP (MNXM740696)
Not balanced or not checked.
Compounds:
- a cis,cis-delta7,25-C44:2-[acp] (MNXM11057; metacycM:cis-cis-D7-25-C44-2-ACPs), C58H107N3O9PS*2, charge -1, SMILES [*]N[C@@H](COP(=O)([O-])OCC(C)(C)[C@@H](O)C(=O)NCCC(=O)NCCSC(=O)CCCCC/C=C\CCCCCCCCCCCCCCCC/C=C\CCCCCCCCCCCCCCCCCC)C([*])=O
- Malonyl-acyl-carrierprotein- (MNXM731940; seedM:cpd11492)
- a cis,cis-delta9,27-3-oxo-C46:2-[acp] (MNXM11062; metacycM:cis-cis-D9-27-3-oxo-C46-2-ACPs), C60H109N3O10PS*2, charge -1, SMILES [*]N[C@@H](COP(=O)([O-])OCC(C)(C)[C@@H](O)C(=O)NCCC(=O)NCCSC(=O)CC(=O)CCCCC/C=C\CCCCCCCCCCCCCCCC/C=C\CCCCCCCCCCCCCCCCCC)C([*])=O
- CO2 (MNXM13; chebi:16526), CO2, charge 0, SMILES O=C=O
- ACP (MNXM740696; seedM:cpd11493)

The same reaction in each source database:
- ModelSEED rxn45828 (cis,cis-delta9,27-3-oxo-C46:2-[acyl-carrier protein] synthase): Malonyl-acyl-carrierprotein- + a cis,cis-delta7,25-C44:2-[acp] = CO2 + ACP + a cis,cis-delta9,27-3-oxo-C46:2-[acp]
